Regulon: rhcR regulon
Organism: Corynebacterium glutamicum ATCC 13032
Source: Abasy Atlas
Regulator gene: cg1308

Repressed targets (4):
- cg1311, catechol 1,2-dioxygenase: strong evidence
- cg1310, maleylacetate reductase: strong evidence
- rhcR (cg1308), TetR family regulatory protein: strong evidence
- cg1309, 3-(3-hydroxyphenyl)propionate hydroxylase: strong evidence
